25S rRNA (uracil2634-N3)-methyltransferase
EC 2.1.1.313
Class: Transferases > Transferring one-carbon groups > Methyltransferases
Systematic name: S-adenosyl-L-methionine:tRNA (uracil2634-N3)-methyltransferase
Also called: BMT5

Reaction
* S-adenosyl-L-methionine + uracil2634 in 25S rRNA = S-adenosyl-L-homocysteine + N3-methyluracil2634 in 25S rRNA

Substrates
* S-adenosyl-L-methionine; uracil2634 in 25S rRNA

Products
* S-adenosyl-L-homocysteine; N3-methyluracil2634 in 25S rRNA

Comment
* The enzyme, described from the yeast Saccharomyces cerevisiae, is involved in ribosome biogenesis.

Orthologs
* 25S rRNA (uracil2634-N3)-methyltransferase (BMT5, K19307): budding yeast BMT5

History
* EC 2.1.1.313 created 2014

References
* Sharma S et al. Identification of novel methyltransferases, Bmt5 and Bmt6, responsible for the m3U methylations of 25S rRNA in Saccharomyces cerevisiae. Nucleic Acids Res 42:3246-60 (2014) PMID:24335083
